(Z)-5-oxohex-2-enedioate = (2E,4Z)-2-hydroxyhexa-2,4-dienedioate
Rhea reaction RHEA:32211

Left side:
- (Z)-5-oxohex-2-enedioate: CHEBI:16967; formula C6H4O5, charge -2; SMILES O=C([O-])/C=C\CC(=O)C(=O)[O-]
Right side:
- (2E,4Z)-2-hydroxyhexa-2,4-dienedioate [(2E,4Z)-2-hydroxymuconate(2−)]: CHEBI:64016; formula C6H4O5, charge -2; SMILES O=C([O-])/C=C\C=C(\O)C(=O)[O-]
Reaction SMILES (left to right): O=C([O-])/C=C\CC(=O)C(=O)[O-]>>O=C([O-])/C=C\C=C(\O)C(=O)[O-]
Status: approved, chemically balanced.
Cross-references: KEGG R03966; MetaCyc RXN-8529

Literature: PMID:19717587, PMID:1339435
